Automatic matches of the figure's words to Mus musculus gene names (unchecked): Fgfr1, Fgfr2, Fgfr3

Caption: Discovery of BIBF1120. H-bonds are outlined as blue hashed lines. The methyl-piperazinyl moiety is involved in the ionic interaction with the side chains of Glu850 (Black). Hydrophobic interaction is outlined by hashed brown rectangle. Solvent-exposed region is highlighted using green rectangle. Hinge region is indicated by pink arc.
Paper: Signaling Pathway and Small-Molecule Drug Discovery of FGFR: A Comprehensive Review. Jia Zheng, et al. Front Chem. 2022;10:860985. PMC9046545, F5
Pathway figure: Signaling Pathway and Small-Molecule Drug Discovery of FGFR: A Comprehensive Review
